Schematic diagram showing the mechanism of action of TFs against LPS-induced acute liver injury
Protection by the Total Flavonoids from Rosa laevigata Michx Fruit against Lipopolysaccharide-Induced Liver Injury in Mice via Modulation of FXR Signaling. Lile Dong, et al. Foods. 2018 Jun;7(6):88. PMC6025249, F7

Schematic diagram showing the mechanism of action of TFs against LPS-induced acute liver injury. TFs reduced oxidative stress, inflammation, and lipid metabolism by modulating the FXR signal pathway.

Automatic matches of the figure's words to Homo sapiens gene names (unchecked): KEAP1, FASN, GCLC, GCLM, IL1B, HMGB1
